Pathway figure: Alternative signaling activation induced FGFR-TKI resistance
Paper: FGFR-TKI resistance in cancer: current status and perspectives. Sitong Yue, et al. J Hematol Oncol. 2021;14:23. PMC7876795, F3
Possible Homo sapiens genes, matched automatically to the figure's text: EGFR, PTEN, ERBB3, EPHB3, MTOR, FRS2, DUSP6

Caption: Mechanisms of alternative signaling activation induced FGFR-TKI resistance. FGFR signaling pathway regulation networks are shown in black arrows. Mechanisms of FGFR-TKI resistance caused by feedback signaling activation are shown. a Loss of PTEN up-regulates the expression of PIK kinase via interfering with the conversion of PIP2 to PIP3 and abortively activates AKT; b inactivation of PHLDA1 continuously activates AKT signaling by competitively binding AKT with PIP3; c inactivation of RASA1 directly activates RAS-MAPK pathway through regulating the active transformation of RAS; d NRAS amplification and DUSP6 deletion stimulate activation of the MAPK pathway; e alternative activation of cytomembrane localized kinases, such as EGFR, MET and ErbB3, bypass FGFR signaling pathway
